Combination of gemcitabine-containing magnetoliposome and oxaliplatin-containing magnetoliposome in breast cancer treatment: A possible mechanism with potential for clinical application
Combination of gemcitabine-containing magnetoliposome and oxaliplatin-containing magnetoliposome in breast cancer treatment: A possible mechanism with potential for clinical application. Hui Ye, et al. Oncotarget. 2016 Jul 12;7(28):43762-43778. PMC5190058, F8

The magnetic properties of GML or OML particles guide the gemcitabine or oxaliplatin to the tumor area of nude mice under an external magnetic field (Nd2Fe12B magnet tablets). GML or OML has excellent half-life periods and can be gradually biodegraded in MCF-7 cells, lead to gemcitabine of GML (or oxaliplatin of OML) slowly released in target cells. In MCF-7 cells, OML inhibited the replication and transcription of DNA by forming inter-strand and intra-strand platinum-DNA adducts (Pt-GG and Pt-AG), while GML prevented the synthesis and repair of DNA by inhibiting activation of ribonucleotide reductase, and stopped the the synthesis of DNA and broken strands of DNA by replacing the cytidine of DNA strands with dFdCTP. It leads to the phenomenon of DNA ladder, increase of BAX and decrease of Bcl-2 and Survivin, eventual activation of caspase-9 and caspase-3 cause cell apoptosis in MCF-7 cells, resulting in MCF-7 cell death.

Candidate Homo sapiens genes, from OCR of the figure and alias matching: MICE, GML, BAX
